Organism: Homo sapiens

Ligands in cell-cell communication lists:
1. C3 (Complement C3): listed by NicheNet v2
2. DCC (Netrin receptor DCC): listed by Cellinker (via LIANA)
3. KIR2DL5A (Killer cell immunoglobulin-like receptor 2DL5A): listed by NicheNet v2

Receptor: VSIG4
Protein name: V-set and immunoglobulin domain-containing protein 4